estin (cpd32503) in ModelSEED biochemistry

formula C17H12Cl2O7, charge 0, mass 399.184; SMILES COC(=O)C1=CC(=O)C=C(OC)[C@]12Oc1c(Cl)c(C)c(Cl)c(O)c1C2=O; InChIKey LUBKKVGXMXTXOZ-QGZVFWFLSA-N

Synonyms: (+)-geodin; (1'R)-5,7-dichloro-2'-methoxy-6'-(methoxycarbonyl)-6-methyl-3,4'-dioxo-3H-spiro[[1]benzofuran-2,1'-cyclohexa[2,5]dien]-4-olate; estin(1-); geodin; geodin(1-); methyl 5,7-dichloro-4-hydroxy-6'-methoxy-6-methyl-3,4'-dioxo-3h-spiro[1-benzofuran-2,1'-cyclohexa[2,5]diene]-2'-carboxylate

MetaCyc CPD-14536; ChEBI 150868

Formed in:
- O2 + 2 H+ + Donor-H2 + dihydrogeodin <=> 2 H2O + Acceptor + estin (rxn42148)
- O2 + 2 H+ + 2 dihydrogeodin => 2 H2O + 2 estin (rxn55656)